SynGO synapse annotation of Cdh1
Organism: Rattus norvegicus
Type: Gene Ontology causal activity model
Rationale: Functional data shows that APC/cdh1 mediates ubituitination of AMPARs, and "Reduction of synaptic strength by ephrin-A1 or chronic treatment of bicuculline depends on APCCdh1-dependent proteasome degradation pathway". Experimental description: 25/9/2017 Pim - Primary cortical and hippocampal neurons were prepared from embryonic day 18-19 rat embryos as described

Annotated activities:
1. activity of Cdh1 [RNAi, cell fractionation, cell-based assay, over expression analysis, patch-clamp recording, qualitative western immunoblotting: PMID 21186356]
   part of: regulation of protein catabolic process at postsynapse, modulating synaptic transmission (occurs in glutamatergic synapse (part of cerebral cortex)) [PMID 21186356]

Gene products: Cdh1